PTPRF
Organism: Homo sapiens
Modification: dephosphorylation
Protein name: Receptor-type tyrosine-protein phosphatase F

Substrates and sites (the sources may list a subunit or partner of the modifying enzyme):
- AKT1: Ser473 [SIGNOR; PMID 15896785]
- DAPK1: Tyr490 [SIGNOR; PMID 17803936]; Tyr491 [SIGNOR; PMID 17803936]
- FYN: Tyr420 [SIGNOR; PMID 12496362]
- INSR: Tyr999 [SIGNOR; PMID 10734133, 1303753]; Tyr1185 [SIGNOR; PMID 10734133, 1303753]; Tyr1189 [SIGNOR; PMID 10734133, 1303753]; Tyr1190 [SIGNOR; PMID 10734133, 1303753]
- RET: Tyr1062 [SIGNOR; PMID 11121408]